Target: IMPG2
Organism: Homo sapiens
Identifier: Q9BZV3
Protein name: Interphotoreceptor matrix proteoglycan 2

Regulation collected from pathway and interaction resources:
- AR (Androgen receptor) regulates transcription of IMPG2 [HTRIdb; PMID 20610535]
- E2F4 (Transcription factor E2F4) regulates transcription of IMPG2 [HTRIdb; PMID 17531812]

Intercellular roles and location: cell surface, ecm, extracellular, ligand, plasma membrane transmembrane, receptor, secreted, transmembrane